Pathway: L-asparagine biosynthesis
Organism: Bacillus cereus (strain G9842)

Class: Amino-acid biosynthesis

Sub-pathway: L-asparagine from L-aspartate (ammonia route)
Step 1 of 1: Aspartate--ammonia ligase, gene asnA (BCG9842_B3523), UniProt B7IRB0, EC 6.3.1.1
  L-aspartate + NH4(+) + ATP = L-asparagine + AMP + diphosphate + H(+) [RHEA:11372]
  Location: Cytoplasm
  Evidence for the pathway: by sequence model
